Pathway figure: GATA4-dependent regulation of the secretory phenotype via MCP-1 underlies lamin A-mediated human mesenchymal stem cell aging
Paper: GATA4-dependent regulation of the secretory phenotype via MCP-1 underlies lamin A-mediated human mesenchymal stem cell aging. Jin Young Lee, et al. Exp Mol Med. 2018 May;50(5):63. PMC5951912, F6
Text mining of the figure suggests these Homo sapiens genes: GATA4, NFKB1, CCL2

Caption: Progerin or prelamin A expression induces GATA4 expression through an increased DNA damage response and decreased binding to p62. The NF-ĸB pathway mediates GATA4-dependent MCP-1 expression
